Organism: Yersinia pseudotuberculosis serotype IB (strain PB1/+)

Member: N-acetylmuramic acid 6-phosphate etherase, gene murQ (YPTS_2994), UniProt B2KA40, EC 4.2.1.126
  N-acetyl-D-muramate 6-phosphate + H2O = N-acetyl-D-glucosamine 6-phosphate + (R)-lactate [RHEA:26410]
  Evidence for the pathway: by sequence model

Pathway: 1,6-anhydro-N-acetylmuramate degradation (amino-sugar metabolism) in Yersinia pseudotuberculosis serotype IB (strain PB1/+).
